Organism: Halothermothrix orenii (strain H 168 / OCM 544 / DSM 9562)

Sub-pathway: LL-2,6-diaminopimelate from (S)-tetrahydrodipicolinate (aminotransferase route)
Step 1 of 1: LL-diaminopimelate aminotransferase, gene dapL (Hore_11560), UniProt B8CX89, EC 2.6.1.83
  (2S,6S)-2,6-diaminopimelate + 2-oxoglutarate = (S)-2,3,4,5-tetrahydrodipicolinate + L-glutamate + H2O + H(+) [RHEA:23988]
  Cofactors: pyridoxal 5'-phosphate
  Evidence for the pathway: by sequence model

Sub-pathway: DL-2,6-diaminopimelate from LL-2,6-diaminopimelate
Step 1 of 1: Diaminopimelate epimerase, gene dapF (Hore_11570), UniProt B8CX90, EC 5.1.1.7
  (2S,6S)-2,6-diaminopimelate = meso-2,6-diaminopimelate [RHEA:15393]
  Location: Cytoplasm
  Evidence for the pathway: by sequence model

Pathway: L-lysine biosynthesis via DAP pathway (amino-acid biosynthesis) in Halothermothrix orenii (strain H 168 / OCM 544 / DSM 9562).
